Pathway figure: Graphic summary for nifedipine-induced lipogenesis on renal tubular cell
Paper: Nifedipine Modulates Renal Lipogenesis via the AMPK-SREBP Transcriptional Pathway. Yen-Chung Lin, et al. Int J Mol Sci. 2019 Apr;20(7):1570. PMC6480582, F7
Automatic matches of the figure's words to Homo sapiens gene names (unchecked): NDP, CD36, HMGCR, ACSL1, PPARA

Caption: Graphic summary for nifedipine-induced lipogenesis on renal tubular cell. In this study, nifedipine upregulated CD36 membrane protein and ROS, but decreased the active form of p-AMPK. Further, de novo cholesterol biosynthesis by activating nuclear transcriptional factor SREBP-1/2, PPAR-α, and lipin-1 [] were expressed. Specifically and selectively, SREBP-1a activates fatty acid and cholesterol synthesis; SREBP-1c, fatty acid synthesis; and SREBP-2, cholesterol synthesis and uptake. Then, lipogenesis related enzymes ACS, ACC, ACSL1, ACL, and HMGCR were expressed. NDP, non-dihydropyridine; HMGCR, HMG CoA reductase; ACS, acetyl CoA synthetase; ACC, acetyl CoA carboxylase; ACSL1, long chain fatty acyl elongase; FAS, fatty acid synthase; ACL, ATP citrate lyase; PPAR-α, peroxisome proliferator-activated receptor-α; SREBP1/2, Sterol regulatory element-binding proteins 1/2.
